Automatic matches of the figure's words to Homo sapiens gene names (unchecked): TLR3, TICAM1, MAVS, TBK1, IRF3, MLKL

Caption: PolyI:C induces tumor necroptosis via the TLR3 -TICAM1 pathway. When CT26 cells are treated with pan-caspase inhibitor, zVAD, the interaction of TICAM1 and RIP3 is enhanced in response to poly(I:C), leading to cell death by necroptosis. In the absence of immune cells, this necroptosis pathway contributes to tumor regression in vivo. Necroptosis is induced in macrophages stimulated with poly(I:C). Poly(I:C) also acts on DCs and macrophages to elicit effective CTL/NK activation and modify tumor microenvironment, respectively, as previously reported. The antitumor response of TLR3 appears to be cell type-specific. Notably, tumor-infiltrated macrophages harbor all the signal axes inducible by poly(I:C)/TLR3 as illustrated. The functional alteration of macrophages may be associated with epigenetic status of the cells in inflammatory environment.
Paper: Tumor cell death by pattern-sensing of exogenous RNA: Tumor cell TLR3 directly induces necroptosis by poly(I:C) in vivo, independent of immune effector-mediated tumor shrinkage. Hiromi Takaki, et al. Oncoimmunology. 2017;6(10):e1078968. PMC5665066, F1
Pathway figure: PolyI:C induces tumor necroptosis via the TLR3 -TICAM1 pathway
